Key player in the pathogenesis of environmental influence of systemic lupus erythematosus: Aryl hydrocarbon receptor
The key player in the pathogenesis of environmental influence of systemic lupus erythematosus: Aryl hydrocarbon receptor. Jingwen Wu, et al. Front Immunol. 2022;13:965941. PMC9468923, F5

Activation of AhR by multiple factors promotes the occurrence and development of human SLE. On the one hand, factors such as ultraviolet, environmental toxins, and gut microbiota will mostly affect the binding of AhR to ligands. AhR regulates the pathophysiological functions of multiple immune cells in a ligand-specific manner, which in turn affects SLE. Meanwhile, many signaling pathways that regulate disease (e.g., mTOR, PD-1, NF-κB, STAT, TGF-β1, GLK signaling pathway, etc.) also involve activation of AhR, which promotes the development of SLE with the involvement of multiple cytokines. On the other hand, immune cells also secrete various pro-inflammatory substances and cytokines that influence the activation of certain signaling pathways. In conclusion, multiple pathways together contribute to the development of SLE through AhR. mTOR, mechanistic target of rapamycin, IFN, interferon, STAT, signal transducer and activator of transcription, TGF, transforming growth factor, GLK, germinal center kinase-like kinase, SLE, systemic lupus erythematosus.

Candidate Homo sapiens genes, from OCR of the figure and alias matching: AHR, IL16, MTOR
